Pathway figure: Structure and synthesis of teichoic acid in B
Paper: Use of CDP-Glycerol as an Alternate Acceptor for the Teichoic Acid Polymerase Reveals that Membrane Association Regulates Polymer Length . Jeffrey W. Schertzer, et al. J Bacteriol. 2008 Nov;190(21):6940-6947. PMC2580681, F1

Caption: Structure and synthesis of teichoic acid in B. subtilis 168. (A) Chemical structure of poly(glycerol phosphate) teichoic acid attached to peptidoglycan. Gray, peptidoglycan; blue, GlcNAc; red, ManNAc; green, glycerol phosphate. (B) Teichoic acid biosynthetic pathway. The solid arrows indicate steps in the pathway that are catalyzed by the identified enzymes. The dashed arrows indicate the steps at which various nucleotide activated precursors are involved. For an explanation of the colors see above.
